# Lysine regulon

Organism: Serratia proteamaculans 568
Source: RegPrecise 3
Regulator type: RNA regulatory element
Size: 1 genes in 1 operons
Method: comparative genomics reconstruction; positions are relative to the first gene's start codon

Regulated operons:
Operon lysC
  Element: AAGCCAGAAGAGGTG... at -302 (score 83.4)
  lysC (Spro_4479): Aspartokinase (EC 2.7.2.4)

Biological process: Lysine biosynthesis
Effector: Lysine
Regulator family: RF00168
Regulog: Lysine - Enterobacteriales
